Nitroprusside
Didelphidae, Comparative Toxicogenomics Database, MeSH D009599

Nitroprusside results in decreased activity of protein:
- NT5E (PMID 8617729)

Interactions in context:
- Glutathione promotes the reaction [Nitroprusside results in decreased activity of NT5E protein] (PMID 8617729)
